GTSE1: pathway-derived functional interactions
Reactome functional interaction network. Organism: Homo sapiens.

- GTSE1 inhibits (-) [inhibition] CDC25C.
- GTSE1 is acted on by [catalysis, same complex, shared input] TP53.
- GTSE1 is acted on by [catalysis] ADRM1, PSMA1, PSMA2, PSMA3, PSMA4, PSMA5, PSMA6, PSMA7, PSMB1, PSMB2, PSMB3, PSMB4, PSMB5, PSMB6, PSMB7, PSMC1, PSMC2, PSMC3, PSMC4, PSMC5, PSMC6, PSMD1, PSMD11, PSMD12, PSMD13, PSMD14, PSMD2, PSMD3, PSMD6, PSMD7, PSMD8, SEM1, TP63, TP73.
- GTSE1 is functionally linked, without direction, to [same complex, shared input] CDKN1A, FKBPL, GADD45A, GADD45B, GADD45G, HSP90AA1, HSP90AB1, MAPRE1, PLK1.